Relations of Homo sapiens 16alpha-hydroxyestrone in Recon X, through Pathway Commons
Pathway Commons derived these pairs by rule from the database's reactions. Any PMIDs belong to those reactions, and may not test the pair.

16alpha-hydroxyestrone is produced from estrone [PMID 10337002, 12038704].